Reaction: Deoxycholoyl-CoA + Aminomethanesulfonate <-> Coenzyme A + Deoxycholoyl-aminomethanesulfonate (SABIO-RK)

Rattus norvegicus: bile acid-CoA:amino acid N-acyltransferase (EC 2.3.1.65).
  - Aminomethanesulfonate + Deoxycholoyl-CoA => Deoxycholoyl-aminomethanesulfonate + Coenzyme A; rate law Michaelis-Menten; pH 7.2, 30 °C; Km(Aminomethanesulfonate) 0.0008 M, concentration(Deoxycholoyl-CoA) 5e-05 M, Vmax 1.867e-05 mol s^-1 g^-1